Curated chemical-gene interactions, Comparative Toxicogenomics Database
Organism: Rattus norvegicus

Interactions in context:
- UGT1A6 gene polymorphism affects the metabolism of the compound (PMID 9429234)
- UGT1A6 protein results in increased metabolism of the compound (PMID 9429234)

Compound: methyl salicylate (MeSH C033069)
